Enzyme: PAM
Organism: Homo sapiens
Modification: amidation
Protein name: Peptidyl-glycine alpha-amidating monooxygenase

Substrates and sites (the sources may list a subunit or partner of the modifying enzyme):
1. FXYD1: Ala44 [HPRD; PMID 18052119]
2. POMC: Glu134 [HPRD; PMID 18052119]